Protein: PGM1 (phosphoglucomutase 1)
Species: Homo sapiens
Database: PhosphoSitePlus regulatory sites
Protein type: Carbohydrate Metabolism - amino sugar and nucleotide sugar; Carbohydrate Metabolism - galactose; Carbohydrate Metabolism - glycolysis and gluconeogenesis; Carbohydrate Metabolism - pentose phosphate pathway; Carbohydrate Metabolism - starch and sucrose; EC 5.4.2.2; Isomerase
UniProt: P36871

Modified sites with a known effect (2):
- S117 phosphorylation: GGIILTAsHNPGGPN | domain PGM_PMM_I | function: protein conformation; enzymatic activity, induced | note: initiation of catalysis by PGM1 is dependent on phosphoryl transfer from phosphoserine 117 | PMID 25288802
- T467 phosphorylation: SANDKVYtVEKADNF | function: enzymatic activity, induced | PMID 15378030
